Hircinol
KEGG compound C10261

Properties
- Formula: C15H14O3
- Exact mass: 242.0943
- Mol weight: 242.27

Cross-references
- CAS: 41060-05-3
- PubChem: 12447
- KNApSAcK: C00002884
- NIKKAJI: J17.606K
